decahydro-3-hydroxy-5-(5'-hydroxyoctyl)-2-methylquinoline
Sus scrofa, Comparative Toxicogenomics Database, MeSH C461204

Effects on cell and tissue processes:
- [deoxynivalenol affects regulation of cellular metabolic process] which results in decreased abundance of decahydro-3-hydroxy-5-(5'-hydroxyoctyl)-2-methylquinoline, in Intestinal Mucosa, Cell Line (PMID 35307453)
